Uncovering the Mechanisms of Active Components from Toad Venom against Hepatocellular Carcinoma Using Untargeted Metabolomics
Uncovering the Mechanisms of Active Components from Toad Venom against Hepatocellular Carcinoma Using Untargeted Metabolomics. Pan Liang, et al. Molecules. 2022 Nov;27(22):7758. PMC9694973, F10

(A) Metabolic pathway of differential metabolites between NS and Mix group enriched by MetaboAnalyst 5.0. (B,C) KEGG enrichment pathway of α-linolenic acid metabolism and phenylalanine metabolism, respectively.
